Target: CCDC70
Organism: Homo sapiens
Identifier: Q6NSX1
Protein name: Coiled-coil domain-containing protein 70

Regulation collected from pathway and interaction resources:
1. Small molecules without a cited paper, each acts on CCDC70: 60953 [CancerDrugsDB]
2. Binding partners, no direction known: FATE1 [HuRI, IntAct; PMID 25416956, 31515488, 32296183]

Intercellular roles and location: intracellular, secreted